MNXR105591: Amino Acid-Polyamine-Organocation (APC)

Reaction: L-leucine [side 1] + L-homoserine [side 2] = L-leucine [side 2] + L-homoserine [side 1]
Mass and charge balanced. Transport between compartments.
EC numbers: 2.A.3.8.1

The same reaction in each source database:
- BiGG r1646 (Amino Acid-Polyamine-Organocation (APC)): L-Leucine [cytosol] + L-Homoserine [extracellular] = L-Homoserine [cytosol] + L-Leucine [extracellular]
- VMH r1646: L-homoserine [cytosol] + L-leucine [extracellular] => L-homoserine [extracellular] + L-leucine [cytosol]
